Organism: Anoxybacillus flavithermus (strain DSM 21510 / WK1)

Member: Thiazole synthase, gene thiG (Aflv_2313), UniProt B7GEY2, EC 2.8.1.10
  [ThiS sulfur-carrier protein]-C-terminal-Gly-aminoethanethioate + 2-iminoacetate + 1-deoxy-D-xylulose 5-phosphate = [ThiS sulfur-carrier protein]-C-terminal Gly-Gly + 2-[(2R,5Z)-2-carboxy-4-methylthiazol-5(2H)-ylidene]ethyl phosphate + 2 H2O + H(+) [RHEA:26297]
  Location: Cytoplasm
  Evidence for the pathway: by sequence model
Member: Probable tRNA sulfurtransferase, gene thiI (Aflv_0472), UniProt B7GGQ4, EC 2.8.1.4
  [ThiI sulfur-carrier protein]-S-sulfanyl-L-cysteine + a uridine in tRNA + 2 reduced [2Fe-2S]-[ferredoxin] + ATP + H(+) = [ThiI sulfur-carrier protein]-L-cysteine + a 4-thiouridine in tRNA + 2 oxidized [2Fe-2S]-[ferredoxin] + AMP + diphosphate [RHEA:24176]
  [ThiS sulfur-carrier protein]-C-terminal Gly-Gly-AMP + S-sulfanyl-L-cysteinyl-[cysteine desulfurase] + AH2 = [ThiS sulfur-carrier protein]-C-terminal-Gly-aminoethanethioate + L-cysteinyl-[cysteine desulfurase] + A + AMP + 2 H(+) [RHEA:43340]
  Location: Cytoplasm
  Evidence for the pathway: by sequence model

Sub-pathway: 4-methyl-5-(2-phosphoethyl)-thiazole from 5-(2-hydroxyethyl)-4-methylthiazole
Step 1 of 1: Hydroxyethylthiazole kinase, gene thiM (Aflv_1345), UniProt B7GKQ7, EC 2.7.1.50
  5-(2-hydroxyethyl)-4-methylthiazole + ATP = 4-methyl-5-(2-phosphooxyethyl)-thiazole + ADP + H(+) [RHEA:24212]
  Cofactors: Mg(2+)
  Function: Catalyzes the phosphorylation of the hydroxyl group of 4-methyl-5-beta-hydroxyethylthiazole (THZ).
  Evidence for the pathway: by sequence model

Sub-pathway: thiamine phosphate from 4-amino-2-methyl-5-diphosphomethylpyrimidine and 4-methyl-5-(2-phosphoethyl)-thiazole
Step 1 of 1: Thiamine-phosphate synthase, gene thiE (Aflv_1346), UniProt B7GKQ8, EC 2.5.1.3
  2-[(2R,5Z)-2-carboxy-4-methylthiazol-5(2H)-ylidene]ethyl phosphate + 4-amino-2-methyl-5-(diphosphooxymethyl)pyrimidine + 2 H(+) = thiamine phosphate + CO2 + diphosphate [RHEA:47844]
  2-(2-carboxy-4-methylthiazol-5-yl)ethyl phosphate + 4-amino-2-methyl-5-(diphosphooxymethyl)pyrimidine + 2 H(+) = thiamine phosphate + CO2 + diphosphate [RHEA:47848]
  4-methyl-5-(2-phosphooxyethyl)-thiazole + 4-amino-2-methyl-5-(diphosphooxymethyl)pyrimidine + H(+) = thiamine phosphate + diphosphate [RHEA:22328]
  Cofactors: Mg(2+)
  Function: Condenses 4-methyl-5-(beta-hydroxyethyl)thiazole monophosphate (THZ-P) and 2-methyl-4-amino-5-hydroxymethyl pyrimidine pyrophosphate (HMP-PP) to form thiamine monophosphate (TMP).
  Evidence for the pathway: by sequence model

Pathway: thiamine diphosphate biosynthesis (cofactor biosynthesis) in Anoxybacillus flavithermus (strain DSM 21510 / WK1).
